prolactin-releasing peptide
KEGG ortholog K05269
Symbol: PRH

## Pathways
- Neuroactive ligand-receptor interaction (map04080)
- Hormone signaling (map04081)

## Functional classification
- KEGG Orthology (KO) > Brite Hierarchies > Protein families: signaling and cellular processes > Cytokines and neuropeptides
- Cytokines and neuropeptides > Neuropeptides > GPCR binding

## Genes in model organisms
- Homo sapiens (human): PRLH
- Mus musculus (house mouse): Prlh
- Rattus norvegicus (rat): Prlh
- Danio rerio (zebrafish): prlh, prlh2

## References
- Hinuma S et al. A prolactin-releasing peptide in the brain. Nature 393:272-6 (1998) PMID:9607765
